EC 4.99.1.11: sirohydrochlorin nickelchelatase (BRENDA)
MetaCyc pathways: factor 430 biosynthesis

Protein:
- Methanosarcina barkeri, Methanosarcina barkeri Fusaro DSM804, Methanosarcina acetivorans [Moore 2017, Zheng 2016]

Natural substrates and products:
- sirohydrochlorin + Ni2+ -> Ni-sirohydrochlorin + 2 H+; Methanosarcina barkeri, Methanosarcina barkeri Fusaro DSM804, Methanosarcina acetivorans [Moore 2017, Zheng 2016]

Cloning:
- expressed in Escherichia coli Rosetta pLysS cells; Methanosarcina barkeri [Moore 2017]

Purification:
- HiTrap Q column chromatography and Superdex 75 gel filtration; Methanosarcina barkeri [Moore 2017]

Names used:
- CbiXS; Methanosarcina barkeri [Moore 2017]
- cfbA; Methanosarcina barkeri, Methanosarcina acetivorans [Moore 2017, Zheng 2016]
- nickel-specific chelatase; Methanosarcina acetivorans [Zheng 2016]

References:
[Moore 2017] Moore, S.J.; Sowa, S.T.; Schuchardt, C.; Deery, E.; Lawrence, A.D.; Ramos, J.V.; Billig, S.; Birkemeyer, C.; Chivers, P.T.; Howard, M.J.; Rigby, S.E.; Layer, G.; Warren, M.J. Elucidation of the biosynthesis of the methane catalyst coenzyme F430 (2017), Nature, 543, 78-82 .
[Zheng 2016] Zheng, K.; Ngo, P.; Owens, V.; Yang, X.; Mansoorabadi, S. The biosynthetic pathway of coenzyme F430 in methanogenic and methanotrophic archaea (2016), Science, 354, 339-342 .